HPCAL1 (hippocalcin-like 1)
Signalling relations curated in SPIKE. Organism: Homo sapiens.

- Interacts with: UBE2D2 (IP) [PMID 16713569]; RPLP0 (IP) [PMID 16713569]; ATXN1 (IP) [PMID 16713569]; MRPL17 (IP) [PMID 16713569]; CRLS1 (IP) [PMID 16713569]; TGFBR1 (IP) [PMID 16713569]; HMG20A (IP) [PMID 16189514, 16713569]; PDHB (IP) [PMID 16713569]; DTX2 (IP) [PMID 16189514, 16713569]